RNF130 (ring finger protein 130)
Signalling relations curated in SPIKE. Organism: Homo sapiens.

Interacts with: ARPC4 (IP) [PMID 16169070]; FGFR3 (IP) [PMID 16169070]; TTLL3 (Y2H) [PMID 16169070]; SCN2A (IP) [PMID 16169070]